Equation: 5'-deoxyadenosine + H2O = 5-deoxy-D-ribose + adenine
Left side:
- 5'-deoxyadenosine: CHEBI:17319; formula C10H13N5O3, charge 0; SMILES C[C@H]1O[C@@H](n2cnc3c(N)ncnc32)[C@H](O)[C@@H]1O
- H2O [water]: CHEBI:15377; formula H2O, charge 0; SMILES O
Right side:
- 5-deoxy-D-ribose [5-deoxy-D-ribofuranose]: CHEBI:149540; formula C5H10O4, charge 0; SMILES C[C@H]1OC(O)[C@H](O)[C@@H]1O
- adenine: CHEBI:16708; formula C5H5N5, charge 0; SMILES Nc1ncnc2[nH]cnc12
Reaction SMILES (left to right): C[C@H]1O[C@@H](N2C=NC3=C(N)N=CN=C32)[C@H](O)[C@@H]1O.[H]O[H]>>C[C@H]1OC(O)[C@H](O)[C@@H]1O.NC1=C2N=CNC2=NC=N1
Status: approved, chemically balanced.

Enzymes curated in Swiss-Prot (194 proteins, 194 organisms):
- Arabidopsis thaliana (Mouse-ear cress): MTN2 (Q7XA67; physiological direction left-to-right; experimental; PMID:18342331, PMID:19249293)
- Campylobacter jejuni subsp. jejuni serotype O:2 (strain ATCC 700819 / NCTC 11168): pfs (Q0PC20; experimental; PMID:21489995)
- Escherichia coli (strain K12): mtnN (P0AF12; physiological direction left-to-right; experimental; PMID:15911379)
- Escherichia coli O45:K1 (strain S88 / ExPEC): mtnN (B7MBE2; physiological direction left-to-right; experimental; PMID:31950558)
- Helicobacter pylori (strain ATCC 700392 / 26695) (Campylobacter pylori): mtnN (O24915; experimental; PMID:21098241, PMID:24083939)
- Helicobacter pylori (strain J99 / ATCC 700824) (Campylobacter pylori J99): mtnN (Q9ZMY2; experimental; PMID:20954236, PMID:22891633)
- Actinobacillus pleuropneumoniae serotype 3 (strain JL03): mtnN (B0BRW3; physiological direction left-to-right; by sequence model)
- Actinobacillus pleuropneumoniae serotype 5b (strain L20): mtnN (A3N2T5; physiological direction left-to-right; by sequence model)
- Actinobacillus pleuropneumoniae serotype 7 (strain AP76): mtnN (B3H2N4; physiological direction left-to-right; by sequence model)
- Actinobacillus succinogenes (strain ATCC 55618 / DSM 22257 / CCUG 43843 / 130Z): mtnN (A6VPH1; physiological direction left-to-right; by sequence model)
- Aeromonas hydrophila subsp. hydrophila (strain ATCC 7966 / DSM 30187 / BCRC 13018 / CCUG 14551 / JCM 1027 / KCTC 2358 / NCIMB 9240 / NCTC 8049): mtnN (A0KIZ1; physiological direction left-to-right; by sequence model)
- Aeromonas salmonicida (strain A449): mtnN (A4SP53; physiological direction left-to-right; by sequence model)
- Aliivibrio fischeri (Vibrio fischeri): mtnN (A1IGA8; physiological direction left-to-right; by sequence model)
- Aliivibrio fischeri (strain ATCC 700601 / ES114) (Vibrio fischeri): mtnN (Q5E2X3; physiological direction left-to-right; by sequence model)
- Aliivibrio fischeri (strain MJ11) (Vibrio fischeri): mtnN (B5FAL1; physiological direction left-to-right; by sequence model)
- Aliivibrio salmonicida (strain LFI1238) (Vibrio salmonicida (strain LFI1238)): mtnN (B6EKZ7; physiological direction left-to-right; by sequence model)
- Anoxybacillus flavithermus (strain DSM 21510 / WK1): mtnN (B7GIU7; physiological direction left-to-right; by sequence model)
- Bacillus anthracis: mtnN (Q81LL4; physiological direction left-to-right; by sequence model)
- Bacillus anthracis (strain A0248): mtnN (C3P964; physiological direction left-to-right; by sequence model)
- Bacillus anthracis (strain CDC 684 / NRRL 3495): mtnN (C3L5Y0; physiological direction left-to-right; by sequence model)
- Bacillus cereus (strain 03BB102): mtnN (C1ESR9; physiological direction left-to-right; by sequence model)
- Bacillus cereus (strain AH187): mtnN (B7HQD2; physiological direction left-to-right; by sequence model)
- Bacillus cereus (strain AH820): mtnN (B7JP64; physiological direction left-to-right; by sequence model)
- Bacillus cereus (strain ATCC 10987 / NRS 248): mtnN (Q730G0; physiological direction left-to-right; by sequence model)
- Bacillus cereus (strain ATCC 14579 / DSM 31 / CCUG 7414 / JCM 2152 / NBRC 15305 / NCIMB 9373 / NCTC 2599 / NRRL B-3711): mtnN (Q812S1; physiological direction left-to-right; by sequence model)
- Bacillus cereus (strain B4264): mtnN (B7HE08; physiological direction left-to-right; by sequence model)
- Bacillus cereus (strain G9842): mtnN (B7IYM7; physiological direction left-to-right; by sequence model)
- Bacillus cereus (strain ZK / E33L): mtnN (Q634H0; physiological direction left-to-right; by sequence model)
- Bacillus cytotoxicus (strain DSM 22905 / CIP 110041 / 391-98 / NVH 391-98): mtnN (A7GT52; physiological direction left-to-right; by sequence model)
- Bacillus licheniformis (strain ATCC 14580 / DSM 13 / JCM 2505 / CCUG 7422 / NBRC 12200 / NCIMB 9375 / NCTC 10341 / NRRL NRS-1264 / Gibson 46): mtnN (Q65GT9; physiological direction left-to-right; by sequence model)
- Bacillus mycoides (strain KBAB4) (Bacillus weihenstephanensis): mtnN (A9VHZ5; physiological direction left-to-right; by sequence model)
- Bacillus pumilus (strain SAFR-032): mtnN (A8FFL1; physiological direction left-to-right; by sequence model)
- Bacillus subtilis (strain 168): mtnN (O32028; physiological direction left-to-right; by sequence model)
- Bacillus thuringiensis (strain Al Hakam): mtnN (A0RIY7; physiological direction left-to-right; by sequence model)
- Bacillus thuringiensis subsp. konkukian (strain 97-27): mtnN (Q6HDF1; physiological direction left-to-right; by sequence model)
- Bacillus velezensis (strain DSM 23117 / BGSC 10A6 / LMG 26770 / FZB42) (Bacillus amyloliquefaciens subsp. plantarum): mtnN (A7Z721; physiological direction left-to-right; by sequence model)
- Baumannia cicadellinicola subsp. Homalodisca coagulata: mtnN (Q1LTN6; physiological direction left-to-right; by sequence model)
- Buchnera aphidicola subsp. Acyrthosiphon pisum (strain 5A): mtnN (B8D909; physiological direction left-to-right; by sequence model)
- Buchnera aphidicola subsp. Acyrthosiphon pisum (strain APS) (Acyrthosiphon pisum symbiotic bacterium): mtnN (P57306; physiological direction left-to-right; by sequence model)
- Buchnera aphidicola subsp. Acyrthosiphon pisum (strain Tuc7): mtnN (B8D7B4; physiological direction left-to-right; by sequence model)
- Buchnera aphidicola subsp. Baizongia pistaciae (strain Bp): mtnN (Q89AQ7; physiological direction left-to-right; by sequence model)
- Buchnera aphidicola subsp. Schizaphis graminum (strain Sg): mtnN (O51931; physiological direction left-to-right; by sequence model)
- Chromohalobacter israelensis (strain ATCC BAA-138 / DSM 3043 / CIP 106854 / NCIMB 13768 / 1H11) (Chromohalobacter salexigens): mtnN (Q1QVV7; physiological direction left-to-right; by sequence model)
- Citrobacter koseri (strain ATCC BAA-895 / CDC 4225-83 / SGSC4696): mtnN (A8ALC9; physiological direction left-to-right; by sequence model)
- Colwellia psychrerythraea (strain 34H / ATCC BAA-681) (Vibrio psychroerythus): mtnN (Q47UY5; physiological direction left-to-right; by sequence model)
- Cronobacter sakazakii (strain ATCC BAA-894) (Enterobacter sakazakii): mtnN (A7MGS5; physiological direction left-to-right; by sequence model)
- Desulfotalea psychrophila (strain LSv54 / DSM 12343): mtnN (Q6AQW7; physiological direction left-to-right; by sequence model)
- Edwardsiella ictaluri (strain 93-146): mtnN (C5BAP4; physiological direction left-to-right; by sequence model)
- Enterobacter sp. (strain 638): mtnN (A4W6Q6; physiological direction left-to-right; by sequence model)
- Erwinia tasmaniensis (strain DSM 17950 / CFBP 7177 / CIP 109463 / NCPPB 4357 / Et1/99): mtnN (B2VE28; physiological direction left-to-right; by sequence model)
- Escherichia coli (strain 55989 / EAEC): mtnN (B7LGM1; physiological direction left-to-right; by sequence model)
- Escherichia coli (strain ATCC 8739 / DSM 1576 / NBRC 3972 / NCIMB 8545 / WDCM 00012 / Crooks): mtnN (B1IQI1; physiological direction left-to-right; by sequence model)
- Escherichia coli (strain K12 / DH10B): mtnN (B1XD29; physiological direction left-to-right; by sequence model)
- Escherichia coli (strain K12 / MC4100 / BW2952): mtnN (C4ZRQ2; physiological direction left-to-right; by sequence model)
- Escherichia coli (strain SE11): mtnN (B6HZD5; physiological direction left-to-right; by sequence model)
- Escherichia coli (strain SMS-3-5 / SECEC): mtnN (B1LGW2; physiological direction left-to-right; by sequence model)
- Escherichia coli (strain UTI89 / UPEC): mtnN (Q1RG29; physiological direction left-to-right; by sequence model)
- Escherichia coli O127:H6 (strain E2348/69 / EPEC): mtnN (B7UIK6; physiological direction left-to-right; by sequence model)
- Escherichia coli O139:H28 (strain E24377A / ETEC): mtnN (A7ZHQ1; physiological direction left-to-right; by sequence model)
- Escherichia coli O157:H7: mtnN (P0AF14; physiological direction left-to-right; by sequence model)
- Escherichia coli O157:H7 (strain EC4115 / EHEC): mtnN (B5Z0D9; physiological direction left-to-right; by sequence model)
- Escherichia coli O17:K52:H18 (strain UMN026 / ExPEC): mtnN (B7N828; physiological direction left-to-right; by sequence model)
- Escherichia coli O1:K1 / APEC: mtnN (A1A7K5; physiological direction left-to-right; by sequence model)
- Escherichia coli O6:H1 (strain CFT073 / ATCC 700928 / UPEC): mtnN (P0AF13; physiological direction left-to-right; by sequence model)
- Escherichia coli O6:K15:H31 (strain 536 / UPEC): mtnN (Q0TLH2; physiological direction left-to-right; by sequence model)
- Escherichia coli O7:K1 (strain IAI39 / ExPEC): mtnN (B7NIC2; physiological direction left-to-right; by sequence model)
- Escherichia coli O8 (strain IAI1): mtnN (B7M1A0; physiological direction left-to-right; by sequence model)
- Escherichia coli O81 (strain ED1a): mtnN (B7MP21; physiological direction left-to-right; by sequence model)
- Escherichia coli O9:H4 (strain HS): mtnN (A7ZWA7; physiological direction left-to-right; by sequence model)
- Escherichia fergusonii (strain ATCC 35469 / DSM 13698 / CCUG 18766 / IAM 14443 / JCM 21226 / LMG 7866 / NBRC 102419 / NCTC 12128 / CDC 0568-73): mtnN (B7LWC0; physiological direction left-to-right; by sequence model)
- Exiguobacterium artemiae (strain DSM 17290 / CCUG 55495 / CIP 109462 / JCM 13490 / 255-15) (Exiguobacterium sibiricum): mtnN (B1YJD6; physiological direction left-to-right; by sequence model)
- Exiguobacterium sp. (strain ATCC BAA-1283 / AT1b): mtnN (C4L559; physiological direction left-to-right; by sequence model)
- Geobacillus kaustophilus (strain HTA426): mtnN (Q5KWV9; physiological direction left-to-right; by sequence model)
- Geobacillus sp. (strain WCH70): mtnN (C5D4X9; physiological direction left-to-right; by sequence model)
- Geobacillus thermodenitrificans (strain NG80-2): mtnN (A4IR66; physiological direction left-to-right; by sequence model)
- Glaesserella parasuis serovar 5 (strain SH0165) (Haemophilus parasuis): mtnN (B8F704; physiological direction left-to-right; by sequence model)
- Haemophilus ducreyi (strain 35000HP / ATCC 700724): mtnN (Q7VKK0; physiological direction left-to-right; by sequence model)
- Haemophilus influenzae (strain 86-028NP): mtnN (Q4QL83; physiological direction left-to-right; by sequence model)
- Haemophilus influenzae (strain ATCC 51907 / DSM 11121 / KW20 / Rd): mtnN (P45113; physiological direction left-to-right; by sequence model)
- Haemophilus influenzae (strain PittEE): mtnN (A5UCP4; physiological direction left-to-right; by sequence model)
- Haemophilus influenzae (strain PittGG): mtnN (A5UIX8; physiological direction left-to-right; by sequence model)
- Halalkalibacterium halodurans (strain ATCC BAA-125 / DSM 18197 / FERM 7344 / JCM 9153 / C-125) (Bacillus halodurans): mtnN (Q9KDD4; physiological direction left-to-right; by sequence model)
- Hamiltonella defensa subsp. Acyrthosiphon pisum (strain 5AT): mtnN (C4K6C1; physiological direction left-to-right; by sequence model)
- Histophilus somni (strain 129Pt) (Haemophilus somnus): mtnN (Q0I5K4; physiological direction left-to-right; by sequence model)
- Histophilus somni (strain 2336) (Haemophilus somnus): mtnN (B0URX4; physiological direction left-to-right; by sequence model)
- Hydrogenovibrio crunogenus (strain DSM 25203 / XCL-2) (Thiomicrospira crunogena): mtnN (Q31DQ5; physiological direction left-to-right; by sequence model)
- Klebsiella pneumoniae: mtnN (Q9R4A1; physiological direction left-to-right; by similarity)
- Klebsiella pneumoniae subsp. pneumoniae (strain ATCC 700721 / MGH 78578): mtnN (A6T4W3; physiological direction left-to-right; by sequence model)
- Klebsiella variicola (strain 342) (Klebsiella pneumoniae): mtnN (B5Y1L0; physiological direction left-to-right; by sequence model)
- Listeria innocua serovar 6a (strain ATCC BAA-680 / CLIP 11262): mtnN (Q92BL9; physiological direction left-to-right; by sequence model)
- Listeria monocytogenes serotype 4a (strain HCC23): mtnN (B8DE17; physiological direction left-to-right; by sequence model)
- Listeria monocytogenes serotype 4b (strain CLIP80459): mtnN (C1KVE1; physiological direction left-to-right; by sequence model)
- Listeria monocytogenes serotype 4b (strain F2365): mtnN (Q71ZH6; physiological direction left-to-right; by sequence model)
- Listeria monocytogenes serovar 1/2a (strain ATCC BAA-679 / EGD-e): mtnN (Q8Y729; physiological direction left-to-right; by sequence model)
- Listeria welshimeri serovar 6b (strain ATCC 35897 / DSM 20650 / CCUG 15529 / CIP 8149 / NCTC 11857 / SLCC 5334 / V8): mtnN (A0AIU3; physiological direction left-to-right; by sequence model)
- Lysinibacillus sphaericus (strain C3-41): mtnN (B1HUJ1; physiological direction left-to-right; by sequence model)
- Mannheimia succiniciproducens (strain KCTC 0769BP / MBEL55E): mtnN (Q65SB6; physiological direction left-to-right; by sequence model)
- Maridesulfovibrio salexigens (strain ATCC 14822 / DSM 2638 / NCIMB 8403 / VKM B-1763) (Desulfovibrio salexigens): mtnN (C6BU87; physiological direction left-to-right; by sequence model)
- Marinomonas sp. (strain MWYL1): mtnN (A6W3C9; physiological direction left-to-right; by sequence model)
- Mycobacterium bovis (strain ATCC BAA-935 / AF2122/97): mtnN (P67657; physiological direction left-to-right; by similarity)
- Mycobacterium tuberculosis (strain ATCC 25618 / H37Rv): mtnN (P9WJM3; physiological direction left-to-right; by similarity)
- Mycobacterium tuberculosis (strain CDC 1551 / Oshkosh): mtnN (P9WJM2; physiological direction left-to-right; by similarity)
- Oceanobacillus iheyensis (strain DSM 14371 / CIP 107618 / JCM 11309 / KCTC 3954 / HTE831): mtnN (Q8EPT8; physiological direction left-to-right; by sequence model)
- Pasteurella multocida (strain Pm70): mtnN (Q9CP62; physiological direction left-to-right; by sequence model)
- Pectobacterium atrosepticum (strain SCRI 1043 / ATCC BAA-672) (Erwinia carotovora subsp. atroseptica): mtnN (Q6D1Z4; physiological direction left-to-right; by sequence model)
- Pectobacterium carotovorum subsp. carotovorum (strain PC1): mtnN (C6DC27; physiological direction left-to-right; by sequence model)
- Photobacterium profundum (strain SS9): mtnN (Q6LUR4; physiological direction left-to-right; by sequence model)
- Photorhabdus laumondii subsp. laumondii (strain DSM 15139 / CIP 105565 / TT01) (Photorhabdus luminescens subsp. laumondii): mtnN (Q7N841; physiological direction left-to-right; by sequence model)
- Proteus mirabilis (strain HI4320): mtnN (B4EUF0; physiological direction left-to-right; by sequence model)
- Pseudoalteromonas translucida (strain TAC 125): mtnN (Q3ILJ7; physiological direction left-to-right; by sequence model)
- Psychromonas ingrahamii (strain DSM 17664 / CCUG 51855 / 37): mtnN (A1STE7; physiological direction left-to-right; by sequence model)
- Salmonella agona (strain SL483): mtnN (B5F8S1; physiological direction left-to-right; by sequence model)
- Salmonella arizonae (strain ATCC BAA-731 / CDC346-86 / RSK2980): mtnN (A9MPK2; physiological direction left-to-right; by sequence model)
- Salmonella choleraesuis (strain SC-B67): mtnN (Q57T48; physiological direction left-to-right; by sequence model)
- Salmonella dublin (strain CT_02021853): mtnN (B5FJ06; physiological direction left-to-right; by sequence model)
- Salmonella enteritidis PT4 (strain P125109): mtnN (B5R3H1; physiological direction left-to-right; by sequence model)
- Salmonella gallinarum (strain 287/91 / NCTC 13346): mtnN (B5RHE5; physiological direction left-to-right; by sequence model)
- Salmonella heidelberg (strain SL476): mtnN (B4TK35; physiological direction left-to-right; by sequence model)
- Salmonella newport (strain SL254): mtnN (B4SUY9; physiological direction left-to-right; by sequence model)
- Salmonella paratyphi A (strain AKU_12601): mtnN (B5BL87; physiological direction left-to-right; by sequence model)
- Salmonella paratyphi A (strain ATCC 9150 / SARB42): mtnN (Q5PD46; physiological direction left-to-right; by sequence model)
- Salmonella paratyphi B (strain ATCC BAA-1250 / SPB7): mtnN (A9N0Q5; physiological direction left-to-right; by sequence model)
- Salmonella paratyphi C (strain RKS4594): mtnN (C0Q5S0; physiological direction left-to-right; by sequence model)
- Salmonella schwarzengrund (strain CVM19633): mtnN (B4TXR1; physiological direction left-to-right; by sequence model)
- Salmonella typhi: mtnN (P60216; physiological direction left-to-right; by sequence model)
- Salmonella typhimurium (strain LT2 / SGSC1412 / ATCC 700720): mtnN (P60217; physiological direction left-to-right; by sequence model)
- Serratia proteamaculans (strain 568): mtnN (A8G9V3; physiological direction left-to-right; by sequence model)
- Shewanella amazonensis (strain ATCC BAA-1098 / SB2B): mtnN (A1S3V6; physiological direction left-to-right; by sequence model)
- Shewanella baltica (strain OS155 / ATCC BAA-1091): mtnN (A3D1T1; physiological direction left-to-right; by sequence model)
- Shewanella baltica (strain OS185): mtnN (A6WKN2; physiological direction left-to-right; by sequence model)
- Shewanella baltica (strain OS195): mtnN (A9L5L1; physiological direction left-to-right; by sequence model)
- Shewanella baltica (strain OS223): mtnN (B8EBS7; physiological direction left-to-right; by sequence model)
- Shewanella denitrificans (strain OS217 / ATCC BAA-1090 / DSM 15013): mtnN (Q12KE6; physiological direction left-to-right; by sequence model)
- Shewanella frigidimarina (strain NCIMB 400): mtnN (Q07YV9; physiological direction left-to-right; by sequence model)
- Shewanella halifaxensis (strain HAW-EB4): mtnN (B0TIS5; physiological direction left-to-right; by sequence model)
- Shewanella loihica (strain ATCC BAA-1088 / PV-4): mtnN (A3QBQ0; physiological direction left-to-right; by sequence model)
- Shewanella oneidensis (strain ATCC 700550 / JCM 31522 / CIP 106686 / LMG 19005 / NCIMB 14063 / MR-1): mtnN (Q8EHA7; physiological direction left-to-right; by sequence model)
- Shewanella pealeana (strain ATCC 700345 / ANG-SQ1): mtnN (A8H191; physiological direction left-to-right; by sequence model)
- Shewanella piezotolerans (strain WP3 / JCM 13877): mtnN (B8CQP2; physiological direction left-to-right; by sequence model)
- Shewanella putrefaciens (strain CN-32 / ATCC BAA-453): mtnN (A4Y4H9; physiological direction left-to-right; by sequence model)
- Shewanella sediminis (strain HAW-EB3): mtnN (A8FSA3; physiological direction left-to-right; by sequence model)
- Shewanella sp. (strain ANA-3): mtnN (A0KZQ7; physiological direction left-to-right; by sequence model)
- Shewanella sp. (strain MR-4): mtnN (Q0HG72; physiological direction left-to-right; by sequence model)
- Shewanella sp. (strain MR-7): mtnN (Q0HSG5; physiological direction left-to-right; by sequence model)
- Shewanella sp. (strain W3-18-1): mtnN (A1RMF2; physiological direction left-to-right; by sequence model)
- Shewanella woodyi (strain ATCC 51908 / MS32): mtnN (B1KI32; physiological direction left-to-right; by sequence model)
- Shigella boydii serotype 18 (strain CDC 3083-94 / BS512): mtnN (B2U303; physiological direction left-to-right; by sequence model)
- Shigella boydii serotype 4 (strain Sb227): mtnN (Q325Y0; physiological direction left-to-right; by sequence model)
- Shigella dysenteriae serotype 1 (strain Sd197): mtnN (Q32JU9; physiological direction left-to-right; by sequence model)
- Shigella flexneri: mtnN (P0AF15; physiological direction left-to-right; by sequence model)
- Shigella flexneri serotype 5b (strain 8401): mtnN (Q0T847; physiological direction left-to-right; by sequence model)
- Shigella sonnei (strain Ss046): mtnN (Q3Z5J8; physiological direction left-to-right; by sequence model)
- Shouchella clausii (strain KSM-K16) (Alkalihalobacillus clausii): mtnN (Q5WHL7; physiological direction left-to-right; by sequence model)
- Sodalis glossinidius (strain morsitans): mtnN (Q2NVP7; physiological direction left-to-right; by sequence model)
- Staphylococcus aureus (strain COL): mtnN (Q5HFG2; physiological direction left-to-right; by sequence model)
- Staphylococcus aureus (strain JH1): mtnN (A6U271; physiological direction left-to-right; by sequence model)
- Staphylococcus aureus (strain JH9): mtnN (A5ITC6; physiological direction left-to-right; by sequence model)
- Staphylococcus aureus (strain MRSA252): mtnN (Q6GGA2; physiological direction left-to-right; by sequence model)
- Staphylococcus aureus (strain MSSA476): mtnN (Q6G8W9; physiological direction left-to-right; by sequence model)
- Staphylococcus aureus (strain MW2): mtnN (Q7A0R5; physiological direction left-to-right; by sequence model)
- Staphylococcus aureus (strain Mu3 / ATCC 700698): mtnN (A7X306; physiological direction left-to-right; by sequence model)
- Staphylococcus aureus (strain Mu50 / ATCC 700699): mtnN (Q99TQ0; physiological direction left-to-right; by sequence model)
- Staphylococcus aureus (strain N315): mtnN (Q7A5B0; physiological direction left-to-right; by sequence model)
- Staphylococcus aureus (strain NCTC 8325 / PS 47): mtnN (Q2FXX8; physiological direction left-to-right; by sequence model)
- Staphylococcus aureus (strain Newman): mtnN (A6QHE1; physiological direction left-to-right; by sequence model)
- Staphylococcus aureus (strain USA300 / TCH1516): mtnN (A8Z4D8; physiological direction left-to-right; by sequence model)
- Staphylococcus aureus (strain USA300): mtnN (Q2FGC5; physiological direction left-to-right; by sequence model)
- Staphylococcus aureus (strain bovine RF122 / ET3-1): mtnN (Q2YT29; physiological direction left-to-right; by sequence model)
- Staphylococcus carnosus (strain TM300): mtnN (B9DNJ2; physiological direction left-to-right; by sequence model)
- Staphylococcus epidermidis (strain ATCC 12228 / FDA PCI 1200): mtnN (Q8CP08; physiological direction left-to-right; by sequence model)
- Staphylococcus epidermidis (strain ATCC 35984 / DSM 28319 / BCRC 17069 / CCUG 31568 / BM 3577 / RP62A): mtnN (Q5HNU8; physiological direction left-to-right; by sequence model)
- Staphylococcus haemolyticus (strain JCSC1435): mtnN (Q4L6V0; physiological direction left-to-right; by sequence model)
- Staphylococcus saprophyticus subsp. saprophyticus (strain ATCC 15305 / DSM 20229 / NCIMB 8711 / NCTC 7292 / S-41): mtnN (Q49Y40; physiological direction left-to-right; by sequence model)
- Thermotoga maritima (strain ATCC 43589 / DSM 3109 / JCM 10099 / NBRC 100826 / MSB8): mtnN (Q9X0L3; physiological direction left-to-right; by similarity)
- Tolumonas auensis (strain DSM 9187 / NBRC 110442 / TA 4): mtnN (C4LAP0; physiological direction left-to-right; by sequence model)
- Treponema pallidum (strain DSM 117211 / Nichols): mtnN (P96122; physiological direction left-to-right; by similarity)
- Vibrio atlanticus (strain LGP32) (Vibrio splendidus (strain Mel32)): mtnN (B7VJ21; physiological direction left-to-right; by sequence model)
- Vibrio campbellii (strain ATCC BAA-1116): mtnN (A7MXP2; physiological direction left-to-right; by sequence model)
- Vibrio cholerae serotype O1 (strain ATCC 39315 / El Tor Inaba N16961): mtnN (Q9KPI8; physiological direction left-to-right; by sequence model)
- Vibrio cholerae serotype O1 (strain ATCC 39541 / Classical Ogawa 395 / O395): mtnN (A5F5R2; physiological direction left-to-right; by sequence model)
- Vibrio cholerae serotype O1 (strain M66-2): mtnN (C3LQF1; physiological direction left-to-right; by sequence model)
- Vibrio parahaemolyticus serotype O3:K6 (strain RIMD 2210633): mtnN (Q87SE5; physiological direction left-to-right; by sequence model)
- Vibrio vulnificus (strain CMCP6): mtnN (Q8DEM9; physiological direction left-to-right; by sequence model)
- Vibrio vulnificus (strain YJ016): mtnN (Q7MNT0; physiological direction left-to-right; by sequence model)
- Yersinia enterocolitica serotype O:8 / biotype 1B (strain NCTC 13174 / 8081): mtnN (A1JJQ6; physiological direction left-to-right; by sequence model)
- Yersinia pestis: mtnN (Q7CKD4; physiological direction left-to-right; by sequence model)
- Yersinia pestis (strain Pestoides F): mtnN (A4TPX2; physiological direction left-to-right; by sequence model)
- Yersinia pestis bv. Antiqua (strain Angola): mtnN (A9R1E0; physiological direction left-to-right; by sequence model)
- Yersinia pestis bv. Antiqua (strain Antiqua): mtnN (Q1C3X7; physiological direction left-to-right; by sequence model)
- Yersinia pestis bv. Antiqua (strain Nepal516): mtnN (Q1CLU1; physiological direction left-to-right; by sequence model)
- Yersinia pseudotuberculosis serotype I (strain IP32953): mtnN (Q66EE6; physiological direction left-to-right; by sequence model)
- Yersinia pseudotuberculosis serotype IB (strain PB1/+): mtnN (B2K553; physiological direction left-to-right; by sequence model)
- Yersinia pseudotuberculosis serotype O:1b (strain IP 31758): mtnN (A7FM04; physiological direction left-to-right; by sequence model)
- Yersinia pseudotuberculosis serotype O:3 (strain YPIII): mtnN (B1JK17; physiological direction left-to-right; by sequence model)

Literature: PMID:15911379, PMID:31669585, PMID:18342331, PMID:20961145, PMID:3911944, PMID:19249293, PMID:28862845, PMID:31274299

Enzyme classification: EC 3.2.2.9, adenosylhomocysteine nucleosidase
Cross-references: EcoCyc RXN0-6550; MetaCyc RXN0-6550; KEGG R12621
Rhea entry RHEA:29859.
